OptFlux repository model iAbaylyiV4: Phenylalanine metabolism
Organism: Acinetobacter baylyi ADP1
1 reaction and 4 genes.
The model file names no subsystems; reactions are grouped by the subsystem or pathway that their identifiers have in BiGG, VMH, KEGG or MetaCyc, so a group may be only a fragment of its pathway.

1. phenylalanine aminotransferase (PHEAMINOTRANS-RXN)
   l-glutamate + phenylpyruvate <-> 2-oxoglutarate + l-phenylalanine  (cytosol)
   Genes: ACIAD_RS11695 [ACIAD2574] or ACIAD_RS02725 [ACIAD0597] or ACIAD_RS00525 [ACIAD0112] or hisC [ACIAD0664]

Genes: ACIAD_RS11695, ACIAD_RS02725, ACIAD_RS00525, hisC